Reaction: tropinone = 1-methylpyrrolinium
Not balanced or not checked.
Compounds:
- tropinone (MNXM1595; chebi:57851), C8H14NO, charge 1, SMILES C[NH+]1[C@@H]2CC[C@H]1CC(=O)C2
- 1-methylpyrrolinium (MNXM1615; chebi:27435), C5H10N, charge 1, SMILES C[N+]1=CCCC1

The same reaction in each source database:
- KEGG: 1-Methylpyrrolinium <=> Tropinone
- ModelSEED: 1-Methylpyrrolinium = Tropinone

Names: R08431

Source identifiers: KEGG R08431, ModelSEED rxn12078
MetaNetX MNXR111976
